NCOA3 (nuclear receptor coactivator 3)
Signalling relations curated in SPIKE. Organism: Homo sapiens.

Upstream: MYC inhibits (-) NCOA3 by transcription regulation. MYC putative target genes [Zeller 2006, PMID 17093053]
Upstream: ATR regulates (effect not stated) NCOA3 by phosphorylation. QIN [Mu 2007, PMID 17478428]
Upstream: PSME3 inhibits (-) NCOA3. Leading to proteomosomal degredation without ubiquitination [Pollice 2008, PMID 18805416]
Upstream: ABL1 activates (+) NCOA3 by phosphorylation [ 0, PMID 18765637] [Colicelli 2010, PMID 20841568]
Upstream: MIR17 inhibits (-) NCOA3 [Hossain 2006, PMID 16940181]
Upstream: FBXW7 inhibits (-) NCOA3 by ubiquitination [Tan 2008, PMID 18541364]
Downstream: NCOA3 activates (+) H3 by acetylation, acting on H3C7 [Allis 2007, PMID 18022353]
Downstream: NCOA3 activates (+) H4 by acetylation, acting on H4C15 [Allis 2007, PMID 18022353]
Interacts with: CHUK (Y2H) [PMID 11971985, 17145710]; CREBBP (IP) [PMID 16713569]; HNF4A (IP) [PMID 16713569]; CARM1 (CHIP) [PMID 15383283]; IKBKB (Y2H) [PMID 11971985, 17145710]; RARA (IP) [PMID 16456540, 16713569]; RELA (IP) [PMID 16456540]; RXRA (IP) [PMID 16713569]; PPARG [PMID 9238002, 10944516]; NCOA1 (Y2H) [PMID 17476305]; PSMB9 (IP) [PMID 16957778]; ESR1 (IP) [PMID 11353774, 16713569]; NCOR1 (IP) [PMID 16713569]; NR4A1 (IP) [PMID 16713569]; PRMT1 (IP) [PMID 16713569]; MAPK14 [PMID 16456540]; PSME3 (Y2H) [PMID 17145710]; TBP (IP) [PMID 16713569]; AR (IP) [PMID 10965917, 16713569]; IKBKG (Y2H) [PMID 11971985, 17145710]